MNXR205026: reaction in the MetaNetX namespace

Reaction: PMF (MNXM01) [side 1] + Histidyl-Lysyl-Lysine (MNXM1560621) [side 1] = PMF (MNXM01) [side 2] + Histidyl-Lysyl-Lysine (MNXM1560621) [side 2]
Mass and charge balanced. Transport between compartments.

The same reaction in each source database:
- VMH HISGLYLYSt: h [extracellular] + Histidyl-Lysyl-Lysine [extracellular] => h [cytosol] + Histidyl-Lysyl-Lysine [cytosol]
